# APOA1
Organism: Homo sapiens

Complexes listed under this subunit:
- APOA1 x2, LCAT x2 [PDB; PDB:9mxz]
- APOA1 x2, MMP14 [PDB; PDB:6clz, PDB:6cm1]
- APOA1 x4 [PDB; PDB:3k2s, PDB:2n5e, PDB:1av1]